N-acetyl-L-glutamate(2-) (Homo sapiens): relations recorded in Recon X
These relations were computed from reaction records, so a cited paper may support only one of the underlying steps.

N-acetyl-L-glutamate(2-) is produced from L-glutamate(1-) [PMID 12459178]; acetyl-CoA(4-) [PMID 12459178].